Model for ubiquitin-mediated regulation of Ras

Organism: Plasmodium falciparum 3D7
Source: Malaria Parasite Metabolic Pathways (MPMP)

Proteins in the map:
- DUB (EC 3.4.19.12): PF3D7_1117100 (ubiquitin carboxyl-terminal hydrolase uch54)
- E2/E3 (EC 6.3.2.19): PF3D7_0305700 (ubiquitin-conjugating enzyme mms2, putative); PF3D7_0312100 (E3 ubiquitin-protein ligase, putative); PF3D7_0316900 (E3 ubiquitin-protein ligase, putative); PF3D7_0319100 (E3 ubiquitin-protein ligase RBX1, putative); PF3D7_0527100 (ubiquitin-conjugating enzyme E2 13); PF3D7_0606200 (ubiquitin-conjugating enzyme E2 PEX4, putative); PF3D7_0627300 (E3 ubiquitin-protein ligase RNF5, putative); PF3D7_0628100 (hect domain-containing protein 1, putative); PF3D7_0707700 (E3 ubiquitin-protein ligase, putative); PF3D7_0826100 (HECT-like E3 ubiquitin ligase, putative); PF3D7_0915100 (SUMO-conjugating enzyme UBC9); PF3D7_1012000 (ring zinc finger protein, putative); PF3D7_1119400 (ubiquitin-protein ligase, putative); PF3D7_1243700 (ubiquitin-conjugating enzyme E2, putative); PF3D7_1345500 (ubiquitin-conjugating enzyme E2); PF3D7_1412900 (ubiquitin-conjugating enzyme E2, putative)
- E2/E3 (EC 2.3.2.23): PF3D7_0319300 (ubiquitin-conjugating enzyme E2, putative); PF3D7_0812600 (ubiquitin-conjugating enzyme E2, putative); PF3D7_1033900 (ubiquitin-conjugating enzyme e2, putative); PF3D7_1203900 (ubiquitin-conjugating enzyme E2); PF3D7_1356300 (ubiquitin-conjugating enzyme E2, putative)
- E2/E3 (EC 2.3.2.26): PF3D7_0704600 (HECT-type E3 ubiquitin ligase UT)
- GAP: PF3D7_0506700 (GTPase-activating protein, putative); PF3D7_0804900 (GTPase-activating protein, putative); PF3D7_0904000 (GTPase-activating protein, putative); PF3D7_0907200 (GTPase-activating protein, putative); PF3D7_1016200 (Rab3 GTPase-activating protein non-catalytic subunit, putative); PF3D7_1114200 (GTPase-activating protein, putative); PF3D7_1405100 (GTPase-activating protein, putative); PF3D7_1473100 (GTPase-activating protein, putative)
- GEF: PF3D7_1442900 (sec7 domain-containing protein arfgef, putative)
- Rab-11A (EC 3.6.5.2): PF3D7_1320600 (ras-related protein Rab-11A)
- Rab-11B (EC 3.6.5.2): PF3D7_1340700 (ras-related protein Rab-11B)
- Rab-18 (EC 3.6.5.2): PF3D7_0807300 (ras-related protein Rab-18)
- Rab-1A (EC 3.6.5.2): PF3D7_0513800 (ras-related protein Rab-1A)
- Rab-1B (EC 3.6.5.2): PF3D7_0512600 (ras-related protein Rab-1B)
- Rab-2 (EC 3.6.5.2): PF3D7_1231100 (ras-related protein Rab-2)
- Rab-5A (EC 3.6.5.2): PF3D7_0211200 (ras-related protein Rab-5A)
- Rab-5B (EC 3.6.5.2): PF3D7_1310600 (ras-related protein Rab-5B secretory complex protein 61 alpha)
- Rab-5C (EC 3.6.5.2): PF3D7_0106800 (ras-related protein Rab-5C)
- Rab-6 (EC 3.6.5.2): PF3D7_1144900 (ras-related protein Rab-6)
- Rab-7 (EC 3.6.5.2): PF3D7_0903200 (ras-related protein RAB7)
- Ubiquitin: PF3D7_0815700 (apicoplast ubiquitin-like protein aubl); PF3D7_0922100 (ubiquitin-like protein, putative); PF3D7_1132000 (ubiquitin-like protein, putative); PF3D7_1314800 (ubiquitin-like protein, putative); PF3D7_1365900 (ubiquitin-60S ribosomal protein L40); PF3D7_1402500 (ribosomal protein s27a, putative)

Category: Biochemistry > Post-translational - Ubiquitin-dependent processes
